Reaction: [(1R)-1-Hydroxy-2-(trimethylamino)ethyl]phosphonate (MNXM1130090) + CO2 (MNXM13) + succinate (MNXM25) = 2-oxoglutarate (MNXM1368744) + [2-(trimethylamino)ethyl]phosphonate (MNXM6076) + O2 (MNXM735438)
Mass and charge balanced.

The same reaction in each source database:
- KEGG: [2-(Trimethylamino)ethyl]phosphonate + 2-Oxoglutarate + Oxygen <=> [(1R)-1-Hydroxy-2-(trimethylamino)ethyl]phosphonate + Succinate + CO2

Names: [2-(trimethylamino)ethyl]phosphonate,2-oxoglutarate:oxygen oxidoreductase (1R-hydroxylating); [2-(trimethylamino)ethyl]phosphonate dioxygenase
EC numbers: 1.14.11.72 ([2-(trimethylamino)ethyl]phosphonate dioxygenase)
Source identifiers: KEGG R12615
MetaNetX MNXR192736
